mmu-miR-693-3p
Mus musculus, miRTarBase

Content: experimentally tested microRNA to target interactions; genes are those of the organism named

Weak evidence from HITS-CLIP, PMID 21258322 (9):
- Alx4 (aristaless-like homeobox 4)
- Colec12 (collectin sub-family member 12)
- Fitm2 (fat storage-inducing transmembrane protein 2)
- Foxk1 (forkhead box K1)
- Gpr180 (G protein-coupled receptor 180)
- Spaca7b (sperm acrosome associated 7B)
- Tmem65 (transmembrane protein 65)
- Trim56 (tripartite motif-containing 56)
- Zfp488 (zinc finger protein 488)

Weak evidence from HITS-CLIP, PMID 23142080 (10):
- Sack1e (scaffolding CK1 anchoring protein E)
- Opn5 (opsin 5)
- Tmem255a (transmembrane protein 255A)
- Trim8 (tripartite motif-containing 8)
- Lztfl1 (leucine zipper transcription factor-like 1)
- 1700001K19Rik (RIKEN cDNA 1700001K19 gene)
- Rnf169 (ring finger protein 169)
- Edaradd (EDAR associated via death domain)
- Clmn (calmin)
- Cdc42bpa (CDC42 binding protein kinase alpha)

Weak evidence from HITS-CLIP, PMID 23597149 (1):
Rap2a

Weak evidence from HITS-CLIP, PMID 25083871 (3):
- 2510002D24Rik (RIKEN cDNA 2510002D24 gene)
- Strbp (spermatid perinuclear RNA binding protein)
- Sash1 (SAM and SH3 domain containing 1)
